Pathway: N(7)-methylguanine-tRNA biosynthesis
Organism: Ehrlichia sennetsu (strain ATCC VR-367 / Miyayama) (Neorickettsia sennetsu)

Class: tRNA modification

Member: tRNA (guanine-N(7)-)-methyltransferase, gene trmB (NSE_0922), UniProt Q2GCL0, EC 2.1.1.33
  guanosine(46) in tRNA + S-adenosyl-L-methionine = N(7)-methylguanosine(46) in tRNA + S-adenosyl-L-homocysteine [RHEA:42708]
  Function: Catalyzes the formation of N(7)-methylguanine at position 46 (m7G46) in tRNA.
  Evidence for the pathway: by sequence model
